methoxyamine
Mus musculus, Comparative Toxicogenomics Database, MeSH C005214

Methoxyamine results in decreased activity of protein:
- Apex1 (PMID 21357694)

Interactions in context:
- [methoxyamine results in decreased activity of APEX1 protein] which results in decreased susceptibility to Cisplatin (PMID 21357694)
- [methoxyamine results in decreased activity of APEX1 protein] which results in increased susceptibility to Mitomycin (PMID 21357694)
- [methoxyamine results in decreased activity of APEX1 protein] which results in increased susceptibility to transplatin (PMID 21357694)
